Class: protein

Ligands:
- NSC157058 (allosteric modulator, inhibition; pIC50 6.1; zika virus; PMID 28461069)

Target: Zika virus genome polyprotein
Family: Other viral proteins